Increase, Reactive oxygen species leads to Increase, Oxidative Stress
Key event relationship 2009, AOP-Wiki
Upstream event: Increase, Reactive oxygen species
Downstream event: Increase, Oxidative Stress

Taxa (evidence): human (high), fish (high), crustaceans (high), green algae (high), mouse (high), rat (high)
Life stages: All life stages (high)
Sex: Unspecific (high)

Part of:
- Calcium-mediated neuronal ROS production and energy imbalance (AOP 26)
- unknown MIE leading to renal failure and mortality (AOP 186)
- Increase in reactive oxygen species leading to growth inhibition via oxidative DNA damage and cell cycle disruption (AOP 324)
- Increase in reactive oxygen species leading to growth inhibition via oxidative DNA damage and cell death (AOP 325)
- Increase in reactive oxygen species leading to growth inhibition via lipid peroxidation and decreased cell proliferation (AOP 326)
- Increase in reactive oxygen species leading to growth inhibition via lipid peroxidation and cell death (AOP 331)
- Increase in reactive oxygen species leading to growth inhibition via protein oxidation and decreased cell proliferation (AOP 332)
- Increase in reactive oxygen species leading to growth inhibition via protein oxidation and cell death (AOP 333)
- Deposition of ionizing energy leads to population decline via impaired meiosis (AOP 396)
- Activation of reactive oxygen species leading the atherosclerosis (AOP 462)
- DNA adduct formation leading to kidney failure (AOP 472)
- AOPs of amorphous silica nanoparticles: ROS-mediated oxidative stress increased respiratory dysfunction and diseases. (AOP 481)
- ERa inactivation alters mitochondrial functions and insulin signalling in skeletal muscle and leads to insulin resistance and metabolic syndrome (AOP 497)
- Reactive Oxygen Species (ROS) formation leads to cancer via inflammation pathway (AOP 505)
- The AOP framework on ROS-mediated oxidative stress induced vascular disrupting effects (AOP 511)
- Essential element imbalance leads to reproductive failure via oxidative stress (AOP 521)
- Succinate dehydrogenase (SDH) inhibition leads to oxidative stress (AOP 534)
- Oxidative Stress in the Fish Ovary Leads to Reproductive Impairment via Reduced Vitellogenin Production (AOP 540)
- Emerging OPFRS reproductive outcome pathway (AOP 595)
- Excessive reactive oxygen species leading to growth inhibition via protein oxidation and cell injury/death (AOP 596)
- Excessive reactive oxygen species leading to growth inhibition via fatty acid oxidation and cell injury/death (AOP 599)
- Excessive reactive oxygen species leading to growth inhibition via fatty acid oxidation and reduced cell growth (AOP 600)
- Excessive reactive oxygen species leading to growth inhibition via fatty acid oxidation and reduced cell proliferation (AOP 601)
- Excessive reactive oxygen species leading to growth inhibition via oxidative DNA damage (AOP 602)
- Excessive reactive oxygen species leading to growth inhibition via protein oxidation and cell cycle disruption (AOP 603)
- Increase in reactive oxygen species (ROS) leading to human amyotrophic lateral sclerosis (ALS) (AOP 636)
- ROS formation leading to growth inhibition modulated by the Keap1–Nrf2 antioxidant response (AOP 647)

Description:
This KER describes the causal and predictive relationship by which an increase in reactive oxygen species leads to oxidative stress. ROS include superoxide, hydrogen peroxide, hydroxyl radical and secondary oxygen-derived reactive products. At low or transient levels, ROS can participate in normal cell signaling. However, when ROS production, flux or local concentration exceeds the capacity of enzymatic and non-enzymatic antioxidant defenses, the redox balance of the biological system shifts toward an oxidizing state, producing oxidative stress (Schieber and Chandel, 2014; Sies et al., 2017).
The downstream KE, oxidative stress, is not identical to increased ROS. Rather, it represents a systems-level imbalance between pro-oxidant pressure and antioxidant or repair capacity. The KER therefore depends not only on the magnitude of ROS increase, but also on the duration, localization and chemical identity of the ROS, the capacity of scavenging systems such as glutathione, superoxide dismutase, catalase and glutathione peroxidases, and the ability of the cell or organism to activate adaptive redox responses such as NRF2 signaling (Halliwell and Gutteridge, 2015; Griendling et al., 2016; Sies et al., 2017).
Within the ROS-growth AOP network, Relationship 2009 functions as a shared upstream KER. It connects the early measurable perturbation of increased ROS to the central hub event of oxidative stress, from which downstream AOP branches proceed through oxidative DNA damage, lipid peroxidation, protein oxidation, mitochondrial dysfunction, ATP depletion, altered cell proliferation, cell injury/death and decreased growth. This KER should remain modular and stressor-agnostic; stressor-specific mechanisms of ROS generation should be described in MIE or stressor sections where appropriate.

Evidence collection:
Evidence for this KER was assembled from three complementary sources. First, existing AOP-Wiki content was reviewed, including the current Relationship 2009 page and the corresponding KE pages for Event 1115 and Event 1392. These pages define the upstream and downstream events and document existing applicability and evidence summaries (AOP-Wiki, 2026a, 2026b, 2026c). Second, the ROS-growth literature review and data-mining exercise was used to identify studies in which ROS and oxidative stress or antioxidant-response endpoints were measured in the same biological system following exposure to relevant stressors. Third, targeted searches of mechanistic reviews and primary studies were used to support biological plausibility, empirical concordance and domain-of-applicability statements.
The evidence search strategy followed the AI-human hybrid workflow used for the ROS-growth AOPN. Search terms were developed for the upstream and downstream KEs, including “reactive oxygen species”, “ROS”, “oxidative stress”, “antioxidant enzyme”, “superoxide dismutase”, “catalase”, “glutathione peroxidase”, “glutathione”, “Nrf2”, “redox imbalance”, and representative stressor terms such as paraquat, hydrogen peroxide, copper, cadmium, chlorothalonil, radiation, hypoxia/reoxygenation and pathogen infection. AOP-helpFinder and targeted database searches were used to identify candidate studies, and ChatGPT (OpenAI, San Francisco, CA, USA)-assisted screening was used only for preliminary prioritization and metadata extraction. Final inclusion, interpretation and weight-of-evidence calls were made by expert review of the original sources.
Studies were prioritized when they measured both upstream and downstream events, reported dose or concentration and exposure duration, used biologically interpretable oxidative stress endpoints, and provided information relevant to dose-response, temporal or incidence concordance. Endpoints considered supportive of the downstream KE included antioxidant enzyme induction or depletion, GSH/GSSG changes, NRF2/ARE pathway activation, lipid peroxidation, and broader redox imbalance. Direct ROS measurements were given greater weight than studies in which ROS production was inferred solely from the stressor mode of action.

Biological plausibility:
Biological plausibility of Relationship 2009 is high. ROS are produced endogenously by mitochondrial electron transport, oxidase enzymes, peroxisomal reactions, photosynthetic electron transport and immune-cell oxidant systems, and they may also be generated by redox-cycling chemicals, metals, radiation and other stressors (Bedard and Krause, 2007; Murphy, 2009; Halliwell and Gutteridge, 2015). Oxidative stress is defined as a disturbance in the balance between oxidants and antioxidants in favor of oxidants, leading to disruption of redox signaling and/or molecular damage (Sies et al., 2017). Therefore, a sufficient increase in ROS has a direct mechanistic basis for causing oxidative stress when antioxidant and repair capacity are exceeded.
This relationship is also strongly supported by the known biology of antioxidant defenses. Superoxide dismutases convert superoxide to hydrogen peroxide; catalase, glutathione peroxidases and peroxiredoxins reduce hydrogen peroxide and organic peroxides; and glutathione and thioredoxin systems maintain protein thiol redox balance. Increased ROS can consume these defenses, oxidize redox-sensitive proteins, activate NRF2-dependent antioxidant response pathways, and produce oxidative modification of lipids, proteins and nucleic acids (Schieber and Chandel, 2014; Griendling et al., 2016; Sies et al., 2017).

Empirical evidence:
Empirical support for this KER is high. Numerous studies across taxa and stressor classes demonstrate concordant increases in ROS or ROS-generating conditions and oxidative stress endpoints. The strongest evidence comes from studies measuring both ROS and antioxidant-response or oxidative-stress biomarkers in the same biological system. Several examples from the ROS-growth concordance table are summarized below.
Biological system | Stressor | Exposure | Evidence for KE1115 (ROS increase) | Evidence for KE1392 (oxidative stress increase) | Concordance interpretation | Reference
Chlorella vulgaris | Paraquat | 24 h; 0-1.0 uM | DCFH-DA fluorescence increased; LOEC for ROS approximately 0.5 uM paraquat. | SOD, POD and CAT activities increased at similar concentrations; antioxidant enzymes were approximately 3-5-fold above control at 0.5 uM. | Dose concordance supports ROS increase leading to oxidative stress in a photosynthetic eukaryote. | Qian et al. (2009)
Daphnia magna | Paraquat | 48 h; 0.01-10 uM | ROS induction threshold reported around 0.1 uM paraquat. | SOD, CAT and GPx induction observed around 0.5 uM; TBARS increased around 1 uM. | ROS occurs at lower or similar concentrations than antioxidant and damage markers, supporting dose concordance. | Barata et al. (2005)
Trachinotus ovatus | Streptococcus agalactiae infection | 0-120 h; 2 x 10^7 CFU/fish | ROS increased early, with maximum response around 6 h. | Antioxidant enzyme activities and antioxidant gene expression changed following the ROS response. | Temporal concordance supports ROS preceding redox-response activation during pathogen-induced oxidative stress. | Gao et al. (2022)
Mus musculus | Copper sulfate | 42 days; 0-40 mg/kg bw | ROS increased at the lowest tested dose by day 42. | Antioxidant markers including SOD, GSH-related responses and oxidative stress/inflammatory indicators changed with exposure. | Concordant ROS and antioxidant-response changes support the relationship in mammals. | Jian et al. (2020)
Marine bivalves | Chlorothalonil | 96 h; 0.1-10 ug/L | Stressor is thiol-reactive and associated with oxidative challenge; direct ROS was not the primary endpoint. | SOD, CAT and GPx activity changes and MDA/TBARS increases occurred in gill tissues. | Supports downstream oxidative stress following a stressor known to disturb redox balance; direct ROS evidence is weaker than in rows with ROS measurement. | Haque et al. (2019)
Mya arenaria | Cyclic hypoxia/reoxygenation | 3 weeks; repeated low oxygen exposure | Hypoxia/reoxygenation is a recognized ROS-generating condition in mitochondria. | Mitochondrial proton leak and oxidative stress-related bioenergetic changes were elevated under cyclic hypoxia. | Supports environmental modulation of ROS-associated oxidative stress and mitochondrial response. | Ouillon et al. (2021)

Uncertainties and inconsistencies:
The main uncertainties relate to measurement specificity and context dependence. ROS are chemically diverse and often short-lived, so different assays may detect different ROS species or generalized oxidant-dependent probe oxidation rather than a single ROS concentration. DCFH-DA and related probes are useful screening tools but can be influenced by peroxidases, metals, light, probe loading and cellular esterase activity (Wardman, 2007; Kalyanaraman et al., 2012). Consequently, apparent ROS increases must be interpreted with assay limitations in mind.
A second uncertainty is that ROS increases are not always adverse. Transient or localized ROS signals may activate adaptive stress responses and restore redox homeostasis without producing sustained oxidative stress. Conversely, oxidative stress may be inferred from antioxidant enzyme induction or oxidative damage biomarkers in studies where ROS were not directly measured. These cases support the KER less strongly than studies with direct, temporally resolved ROS measurements. Differences among taxa, life stages, tissues, exposure durations and antioxidant capacities may alter the threshold at which increased ROS becomes oxidative stress.

Known modulating factors:
Modulating factor | Details | Effect on the KER | Supporting evidence
Antioxidant capacity | Levels and activities of GSH, SOD, CAT, GPx, peroxiredoxins, thioredoxin systems and antioxidant vitamins. | Higher antioxidant capacity buffers ROS and raises the threshold for oxidative stress; depleted or impaired antioxidant systems lower the threshold. | Halliwell and Gutteridge (2015); Sies et al. (2017).
NRF2/ARE pathway activation | Induction of antioxidant and detoxification genes through NRF2-dependent signaling. | Adaptive NRF2 activation may reduce progression from increased ROS to sustained oxidative stress, but strong NRF2 activation can also serve as evidence that ROS has perturbed redox homeostasis. | Schieber and Chandel (2014); Sies et al. (2017); AOP-Wiki (2026c).
Subcellular localization of ROS | Mitochondria, chloroplasts, peroxisomes, membranes, nuclei and phagosomes differ in ROS production and local antioxidant buffering. | Localized ROS production can cause oxidative stress in a specific compartment even when whole-cell ROS measurements are modest. | Murphy (2009); Griendling et al. (2016).
Exposure duration and recovery time | Acute pulses, chronic low-level exposure and repeated stress can produce different redox outcomes. | Short pulses may be buffered or adaptive; sustained or repeated ROS elevations increase the probability of oxidative stress. | Sies et al. (2017); Ouillon et al. (2021).
Oxygen availability and hypoxia/reoxygenation | Oxygen tension affects mitochondrial electron transport and ROS formation. | Reoxygenation after hypoxia can increase mitochondrial ROS and enhance oxidative stress. | Ouillon et al. (2021).
Temperature and metabolic rate | Temperature and metabolic demand alter oxygen flux, mitochondrial activity and antioxidant capacity. | Higher metabolic activity or thermal stress can increase ROS formation and shift the balance toward oxidative stress. | Tseng et al. (2011).
Stressor chemistry | Redox cycling, metal-catalyzed reactions, radiation and mitochondrial inhibition generate ROS by different mechanisms. | Stressor type influences the ROS species, localization, time course and threshold for oxidative stress. | Bedard and Krause (2007); Murphy (2009); Qian et al. (2009); Gao et al. (2022).

Quantitative understanding:
Quantitative understanding of this KER is low to moderate. The qualitative relationship is well established: oxidative stress occurs when ROS production or flux exceeds antioxidant and repair capacity. However, a universal quantitative threshold for ROS leading to oxidative stress cannot be defined because the relationship depends strongly on ROS species, subcellular localization, measurement method, antioxidant capacity, exposure duration, organism, cell type and co-stressors (Kalyanaraman et al., 2012; Griendling et al., 2016; Sies et al., 2017).

Response-response relationship:
Response-response information is available in specific systems. For example, in Chlorella vulgaris exposed to paraquat, ROS and antioxidant enzyme responses were observed at approximately 0.5 uM after 24 h, indicating local dose concordance between the upstream and downstream events (Qian et al., 2009). In Daphnia magna exposed to paraquat, ROS induction was reported at lower concentrations than antioxidant enzyme and TBARS responses, supporting an expected dose sequence in which ROS increases precede oxidative stress endpoints (Barata et al., 2005). These examples provide semi-quantitative support, but they cannot be generalized across all taxa or stressors.

Time scale:
The time scale of the KER can range from minutes to hours for ROS-sensitive signaling and antioxidant pathway activation, and from hours to days for measurable changes in antioxidant enzyme activities, glutathione status or oxidative damage biomarkers. In pathogen-exposed golden pompano, ROS increased early, followed by antioxidant enzyme and gene expression responses over subsequent hours to days, supporting temporal concordance (Gao et al., 2022).

Feedback loops:
Known feedback and feedforward mechanisms influence the linkage. NRF2-dependent antioxidant responses can reduce ROS and restore homeostasis, whereas mitochondrial dysfunction, lipid peroxidation, inflammation and redox-sensitive signaling can amplify ROS generation and sustain oxidative stress. These feedbacks make the KER dynamic and nonlinear, particularly under chronic exposure or repeated stress.

Taxonomic applicability:
This KER is broadly applicable to aerobic eukaryotic systems in which ROS production and antioxidant buffering can be measured. The current AOP-Wiki relationship page identifies human, mouse and rat with high evidence, but the ROS-growth evidence base supports extension to algae, fish, crustaceans, mollusks and other organisms relevant to environmental toxicology (AOP-Wiki, 2026a). The relationship is expected to be conserved because it is based on redox chemistry and conserved antioxidant-defense systems rather than on a taxon-specific receptor or signaling pathway.
The applicability domain should nevertheless be bounded by biological context and measurement feasibility. This KER is most relevant when the upstream KE is a measurable increase in ROS and the downstream KE is a measurable redox imbalance or antioxidant-response state rather than a distal oxidative damage endpoint alone. In organisms or compartments where ROS cannot be measured directly, evidence may rely on antioxidant-response or oxidative damage biomarkers, but these should be interpreted as indirect support. Applicability is strongest when ROS and oxidative stress endpoints are measured in the same system under the same exposure conditions.

References:
AOP-Wiki. 2026a. Relationship 2009: Increase, ROS leads to Increase, Oxidative stress. AOP-Wiki. Available at: https://aopwiki.org/relationships/2009. Accessed 14 May 2026.
AOP-Wiki. 2026b. Event 1115: Increase, Reactive oxygen species. AOP-Wiki. Available at: https://aopwiki.org/events/1115. Accessed 14 May 2026.
AOP-Wiki. 2026c. Event 1392: Increase, Oxidative stress. AOP-Wiki. Available at: https://aopwiki.org/events/1392. Accessed 14 May 2026.
Barata C, Varo I, Navarro JC, Arun S, Porte C. 2005. Antioxidant enzyme activities and lipid peroxidation in the freshwater cladoceran Daphnia magna exposed to redox cycling compounds. Comparative Biochemistry and Physiology Part C: Toxicology & Pharmacology 140(2):175-186. https://doi.org/10.1016/j.cca.2005.01.013.
Bedard K, Krause KH. 2007. The NOX family of ROS-generating NADPH oxidases: physiology and pathophysiology. Physiological Reviews 87(1):245-313. https://doi.org/10.1152/physrev.00044.2005.
Dickinson BC, Chang CJ. 2011. Chemistry and biology of reactive oxygen species in signaling or stress responses. Nature Chemical Biology 7(8):504-511. https://doi.org/10.1038/nchembio.607.
Esperanza M, Cid A, Herrero C, Rioboo C. 2015. Acute effects of a prooxidant herbicide on the microalga Chlamydomonas reinhardtii: screening cytotoxicity and genotoxicity endpoints. Aquatic Toxicology 165:210-221. https://doi.org/10.1016/j.aquatox.2015.06.004.
Gao J, Liu M, Guo H, Zhu K, Liu B, Liu B, Zhang N, Sun X, Jiang S, Zhang D. 2022. ROS induced by Streptococcus agalactiae activate inflammatory responses via the TNF-alpha/NF-kappaB signaling pathway in golden pompano Trachinotus ovatus (Linnaeus, 1758). Antioxidants 11(9):1809. https://doi.org/10.3390/antiox11091809.
Griendling KK, Touyz RM, Zweier JL, Dikalov S, Chilian W, Chen YR, Harrison DG, Bhatnagar A. 2016. Measurement of reactive oxygen species, reactive nitrogen species, and redox-dependent signaling in the cardiovascular system: a scientific statement from the American Heart Association. Circulation Research 119(5):e39-e75. https://doi.org/10.1161/RES.0000000000000110.
Halliwell B, Gutteridge JMC. 2015. Free Radicals in Biology and Medicine. 5th ed. Oxford: Oxford University Press.
Haque MN, Eom HJ, Nam SE, Shin YK, Rhee JS. 2019. Chlorothalonil induces oxidative stress and reduces enzymatic activities of Na+/K+-ATPase and acetylcholinesterase in gill tissues of marine bivalves. PLoS ONE 14(4):e0214236. https://doi.org/10.1371/journal.pone.0214236.
Jian Z, Guo H, Liu H, Cui H, Fang J, Zuo Z, Deng J, Li Y, Wang X, Zhao L. 2020. Oxidative stress, apoptosis and inflammatory responses involved in copper-induced pulmonary toxicity in mice. Aging 12(17):16867-16886. https://doi.org/10.18632/aging.103585.
Kalyanaraman B, Darley-Usmar V, Davies KJA, Dennery PA, Forman HJ, Grisham MB, Mann GE, Moore K, Roberts LJ II, Ischiropoulos H. 2012. Measuring reactive oxygen and nitrogen species with fluorescent probes: challenges and limitations. Free Radical Biology and Medicine 52(1):1-6. https://doi.org/10.1016/j.freeradbiomed.2011.09.030.
Murphy MP. 2009. How mitochondria produce reactive oxygen species. Biochemical Journal 417(1):1-13. https://doi.org/10.1042/BJ20081386.
Ouillon N, Sokolov EP, Otto S, Rehder G, Sokolova IM. 2021. Effects of variable oxygen regimes on mitochondrial bioenergetics and reactive oxygen species production in a marine bivalve, Mya arenaria. Journal of Experimental Biology 224(4):jeb237156. https://doi.org/10.1242/jeb.237156.
Pan YX, Luo Z, Zhuo MQ, Wei CC, Chen GH, Song YF. 2018. Oxidative stress and mitochondrial dysfunction mediated Cd-induced hepatic lipid accumulation in zebrafish Danio rerio. Aquatic Toxicology 199:12-20. https://doi.org/10.1016/j.aquatox.2018.03.017.
Qian H, Chen W, Sun L, Jin Y, Liu W, Fu Z. 2009. Inhibitory effects of paraquat on photosynthesis and the response to oxidative stress in Chlorella vulgaris. Ecotoxicology 18(5):537-543. https://doi.org/10.1007/s10646-009-0311-8.
Schieber M, Chandel NS. 2014. ROS function in redox signaling and oxidative stress. Current Biology 24(10):R453-R462. https://doi.org/10.1016/j.cub.2014.03.034.
Sies H, Berndt C, Jones DP. 2017. Oxidative stress. Annual Review of Biochemistry 86:715-748. https://doi.org/10.1146/annurev-biochem-061516-045037.
Tseng YC, Chen RD, Lucassen M, Schmidt MM, Dringen R, Abele D, Hwang PP. 2011. Exploring uncoupling proteins and antioxidant mechanisms under acute cold exposure in brains of fish. PLoS ONE 6(3):e18180. https://doi.org/10.1371/journal.pone.0018180.
Wardman P. 2007. Fluorescent and luminescent probes for measurement of oxidative and nitrosative species in cells and tissues: progress, pitfalls, and prospects. Free Radical Biology and Medicine 43(7):995-1022. https://doi.org/10.1016/j.freeradbiomed.2007.06.026.